Type: synthetic organic

Targets:
1. lysophospholipase 1 [LYPLA1] (inhibitor, inhibition, non-selective; pIC50 8.3; human; PMID 25558349)
2. lysophospholipase 2 [LYPLA2] (inhibitor, inhibition, non-selective; pIC50 7.4; human; PMID 25558349)

Ligand: Palmostatin B